P. falciparum proteins with no orthologs in H. sapiens (part 2 of 4)

Organism: Plasmodium falciparum 3D7
Source: Malaria Parasite Metabolic Pathways (MPMP)

Proteins in the map (part 2 of 4):
- PF3D7_0704800: protein phosphatase ppm12, putative
- PF3D7_0705200
- PF3D7_0706100
- PF3D7_0706200
- PF3D7_0706300: conserved Plasmodium protein, unknown function
- PF3D7_0707200
- PF3D7_0707300: rhoptry-associated membrane antigen
- PF3D7_0707500
- PF3D7_0708200
- PF3D7_0708600: inner membrane complex protein 1d, putative
- PF3D7_0708700: cytochrome c oxidase subunit 4, putative, Cox4
- PF3D7_0709000: chloroquine resistance transporter
- PF3D7_0709300: mediator of RNA polymerase II transcription subunit 14, putative
- PF3D7_0709400: Cg7 protein
- PF3D7_0709500: nucleic acid-binding protein, putative
- PF3D7_0709700: monoglyceride lipase
- PF3D7_0709800
- PF3D7_0709900
- PF3D7_0710100: conserved Plasmodium protein, unknown function
- PF3D7_0710400: DNA repair protein RAD14, putative
- PF3D7_0710500: conserved Plasmodium protein, unknown function
- PF3D7_0710700
- PF3D7_0710900: 50S ribosomal protein L1, mitochondrial, putative
- PF3D7_0711100: conserved Plasmodium membrane protein, unknown function
- PF3D7_0711300
- PF3D7_0711700: erythrocyte membrane protein 1, PfEMP1
- PF3D7_0712000: erythrocyte membrane protein 1, PfEMP1
- PF3D7_0712300: erythrocyte membrane protein 1, PfEMP1
- PF3D7_0712800: erythrocyte membrane protein 1, PfEMP1
- PF3D7_0712900: erythrocyte membrane protein 1, PfEMP1
- PF3D7_0713000: rifin PIR protein
- PF3D7_0713100: Pfmc-2TM Maurer's cleft two transmembrane protein
- PF3D7_0713200: DnaJ protein, putative
- PF3D7_0713400: GPCR-like receptor sr25; serpentine receptor SR25
- PF3D7_0713500: conserved Plasmodium protein, unknown function
- PF3D7_0713700: conserved Plasmodium protein, unknown function
- PF3D7_0713800: negative elongation factor A, putative
- PF3D7_0713900: conserved Plasmodium protein, unknown function
- PF3D7_0714200
- PF3D7_0714600
- PF3D7_0715100: C-Myc-binding protein, putative
- PF3D7_0715400: secreted ookinete protein, putative
- PF3D7_0715500: ATP synthase subunit epsilon, mitochondrial, putative
- PF3D7_0715700
- PF3D7_0715800: drug/metabolite transporter dmt1, putative, DMT1
- PF3D7_0716300: conserved Plasmodium protein, unknown function
- PF3D7_0716500: conserved Plasmodium protein, unknown function
- PF3D7_0716700
- PF3D7_0716900: drug/metabolite transporter dmt2
- PF3D7_0717000: conserved Plasmodium membrane protein, unknown function
- PF3D7_0717600: inner membrane complex protein, putative
- PF3D7_0717800: conserved Plasmodium protein, unknown function
- PF3D7_0718100: exported serine/threonine protein kinase
- PF3D7_0718400: ribosomal protein S8, mitochondrial, putative
- PF3D7_0718600
- PF3D7_0718700: conserved Plasmodium membrane protein, unknown function
- PF3D7_0718900
- PF3D7_0719000: conserved Plasmodium protein, unknown function
- PF3D7_0719100: ATP synthase F0 subunit a-like protein
- PF3D7_0719400: conserved Plasmodium protein, unknown function
- PF3D7_0719800: conserved Plasmodium protein, unknown function
- PF3D7_0720200
- PF3D7_0720300
- PF3D7_0720900: tetratricopeptide repeat protein, putative
- PF3D7_0721100: conserved Plasmodium protein, unknown function
- PF3D7_0721200: conserved Plasmodium protein, unknown function
- PF3D7_0721400: rhoptry protein, putative
- PF3D7_0721500: conserved Plasmodium membrane protein, unknown function
- PF3D7_0721700: secreted ookinete protein, putative
- PF3D7_0721800: conserved Plasmodium protein, unknown function
- PF3D7_0722000: conserved Plasmodium protein, unknown function
- PF3D7_0722700: respiratory chain complex 3 associated protein 1
- PF3D7_0722900: conserved Plasmodium protein, unknown function
- PF3D7_0723100: conserved Plasmodium protein, unknown function
- PF3D7_0723200: conserved Plasmodium protein, unknown function
- PF3D7_0723300: conserved Plasmodium protein, unknown function
- PF3D7_0723400
- PF3D7_0723600: proteasome assembly chaperone 4, putative
- PF3D7_0724500: conserved Plasmodium protein, unknown function
- PF3D7_0725100: conserved Plasmodium membrane protein, unknown function
- PF3D7_0725300: conserved Plasmodium protein, unknown function
- PF3D7_0725400: conserved Plasmodium protein, unknown function
- PF3D7_0726100: Plasmodium exported protein, unknown function
- PF3D7_0726400: conserved Plasmodium membrane protein, unknown function
- PF3D7_0726600: conserved Plasmodium protein, unknown function
- PF3D7_0726700
- PF3D7_0726800: dolichyl-diphosphooligosaccharide--protein glycosyltransferase subunit ost2, putative
- PF3D7_0727100: conserved Plasmodium protein, unknown function
- PF3D7_0727600
- PF3D7_0727700
- PF3D7_0728300: conserved Plasmodium protein, unknown function
- PF3D7_0728400: sdh5 domain-containing protein, putative
- PF3D7_0728500
- PF3D7_0728800: conserved Plasmodium protein, unknown function
- PF3D7_0729000: signal recognition particle subunit SRP9
- PF3D7_0729600: cox assembly mitochondrial protein, putative
- PF3D7_0729700: zinc finger protein, putative
- PF3D7_0729800: dynein light chain, putative
- PF3D7_0730000
- PF3D7_0730300: AP2 domain transcription factor AP2-L, putative
- PF3D7_0730400: imp1-like protein, putative
- PF3D7_0730500: conserved Plasmodium protein, unknown function
- PF3D7_0730800: Plasmodium exported protein, unknown function
- PF3D7_0730900: EMP1-trafficking protein
- PF3D7_0731100: gametocyte exported protein 11 EMP1-trafficking protein
- PF3D7_0731200: Plasmodium exported protein, unknown function
- PF3D7_0731300: Plasmodium exported protein (PHISTb), unknown function
- PF3D7_0731700: Plasmodium exported protein (hyp9), unknown function
- PF3D7_0732000: PIR protein stevor
- PF3D7_0732200: rifin PIR protein
- PF3D7_0732300: PIR protein rifin
- PF3D7_0732400: PIR protein rifin
- PF3D7_0732500: rifin PIR protein
- PF3D7_0732600: Plasmodium exported protein, unknown function, fragment
- PF3D7_0732700: rifin
- PF3D7_0732900: PIR protein rifin
- PF3D7_0733000: erythrocyte membrane protein 1, PfEMP1
- PF3D7_0800100: erythrocyte membrane protein 1, PfEMP1
- PF3D7_0800200: erythrocyte membrane protein 1, PfEMP1
- PF3D7_0800300: erythrocyte membrane protein 1, PfEMP1
- PF3D7_0800400: rifin PIR protein
- PF3D7_0800500: PIR protein rifin
- PF3D7_0800600: Plasmodium exported protein (PHISTa), unknown function
- PF3D7_0800700: surface-associated interspersed protein 8.3 (SURFIN 8.3)
- PF3D7_0800800: Plasmodium exported protein (hyp7), unknown function
- PF3D7_0801000: Plasmodium exported protein PHISTc
- PF3D7_0801300: von Willebrand factor A domain-related protein
- PF3D7_0801400: conserved plasmodium protein, unknown function
- PF3D7_0801600
- PF3D7_0802000: glutamate dehydrogenase, putative
- PF3D7_0802400: cyclin-like protein, putative
- PF3D7_0802700: conserved Plasmodium protein, unknown function
- PF3D7_0802900
- PF3D7_0803200: filament assembling protein, putative
- PF3D7_0804700
- PF3D7_0805200: IMC-associated apicomplexan protein, putative gamete release protein, putative
- PF3D7_0805300: zinc finger protein, putative
- PF3D7_0805800
- PF3D7_0806100
- PF3D7_0806900: conserved Plasmodium protein, unknown function
- PF3D7_0807200: conserved Plasmodium membrane protein, unknown function
- PF3D7_0808600: erythrocyte membrane protein 1, PfEMP1
- PF3D7_0808700: erythrocyte membrane protein 1, PfEMP1
- PF3D7_0808800: PIR protein rifin
- PF3D7_0808900: rifin PIR protein
- PF3D7_0809200: asparagine-rich antigen Pfa55-14
- PF3D7_0809400
- PF3D7_0809500: histone acetyltransferase subunit NuA4, putative
- PF3D7_0809800: conserved Plasmodium protein, unknown function
- PF3D7_0810400: aquaporin, putative
- PF3D7_0810700
- PF3D7_0810800: hydroxymethyldihydropterin pyrophosphokinase-dihydropteroate synthase
- PF3D7_0811400: conserved protein, unknown function
- PF3D7_0811700
- PF3D7_0811800
- PF3D7_0811900: RNA-binding protein, putative
- PF3D7_0812000
- PF3D7_0812300: sporozoite surface protein 3, putative
- PF3D7_0812800: zinc finger protein, putative
- PF3D7_0812900: conserved plasmodium protein, unknown function
- PF3D7_0813100: conserved Plasmodium protein, unknown function
- PF3D7_0813300: npl domain-containing protein, putative
- PF3D7_0813400: conserved Plasmodium protein, unknown function
- PF3D7_0813500: PUB domain-containing protein,
- PF3D7_0814100: conserved Plasmodium protein, unknown function
- PF3D7_0814500: amine oxidase
- PF3D7_0814600
- PF3D7_0814700
- PF3D7_0815000: selenoprotein
- PF3D7_0815100: heptatricopeptide repeat and rap domain-containing protein, putative
- PF3D7_0815300: FAD-dependent monooxygenase, putative
- PF3D7_0815400: ATP synthase-associated protein, putative, ATPTG3
- PF3D7_0815500: conserved Plasmodium protein, unknown function
- PF3D7_0815700: apicoplast ubiquitin-like protein aubl
- PF3D7_0816400: EF-hand calcium-binding domain-containing protein
- PF3D7_0817200
- PF3D7_0817300: conserved Plasmodium protein, unknown function, asparagine-rich antigen
- PF3D7_0817400: phosphatase, putative
- PF3D7_0817700: rhoptry neck protein 5
- PF3D7_0817800: respiratory chain complex 3 associated protein 3
- PF3D7_0818100: zinc finger protein, putative
- PF3D7_0819000: ribonuclease, putative
- PF3D7_0819300
- PF3D7_0819400: perforin-like protein 4
- PF3D7_0819600: Ubiquitin-like domain
- PF3D7_0819800: conserved Plasmodium protein, unknown function
- PF3D7_0820100: RNA-binding protein, putative
- PF3D7_0820300
- PF3D7_0820400
- PF3D7_0820600: conserved Plasmodium membrane protein, unknown function
- PF3D7_0820800
- PF3D7_0821200
- PF3D7_0821400: conserved Plasmodium protein, unknown function
- PF3D7_0821900: wpp motif-containing protein, putative
- PF3D7_0822100: mediator of RNA polymerase II transcription subunit 7, putative
- PF3D7_0822400: conserved Plasmodium protein, unknown function
- PF3D7_0822700: thrombospondin-related protein 1, putative
- PF3D7_0823400: alpha/beta hydrolase, putative
- PF3D7_0823500: inner membrane complex protein 1i
- PF3D7_0823700: mitochondrial import receptor subunit TOM7, putative
- PF3D7_0824000
- PF3D7_0824200: conserved Plasmodium protein, unknown function
- PF3D7_0824400: nucleoside transporter 2, NT2
- PF3D7_0824500: conserved Plasmodium protein, unknown function
- PF3D7_0824900: conserved Plasmodium protein, unknown function
- PF3D7_0825000: conserved Plasmodium protein, unknown function
- PF3D7_0825200: translation initiation factor IF-3
- PF3D7_0825300: SAYSVFN domain-containing protein, putative
- PF3D7_0825400: ATPTG15
- PF3D7_0825600: cytochrome c oxidase assembly factor 5, putative
- PF3D7_0825700: crystalloid-specific ph domain-containing protein, putative
- PF3D7_0825800: ATP synthase-associated protein
- PF3D7_0825900: conserved Plasmodium protein, unknown function
- PF3D7_0826000: conserved Plasmodium protein, unknown function
- PF3D7_0826600: SNARE protein, putative
- PF3D7_0826900
- PF3D7_0827200
- PF3D7_0827300
- PF3D7_0827500: ribosomal protein l21, apicoplast, putative
- PF3D7_0827600
- PF3D7_0828100
- PF3D7_0828300: conserved Plasmodium protein, unknown function
- PF3D7_0828600: folate transporter 1 FT1
- PF3D7_0828800: GPI-anchored micronemal antigen
- PF3D7_0828900: conserved Plasmodium protein, unknown function
- PF3D7_0829000: conserved Plasmodium membrane protein, unknown function
- PF3D7_0829500: conserved Plasmodium protein, unknown function
- PF3D7_0829600: early transcribed membrane protein 8
- PF3D7_0830300: sporozoite invasion-associated protein 2
- PF3D7_0830400: cra domain-containing protein, putative
- PF3D7_0830500: tryptophan/threonine-rich antigen sporozoite and liver stage tryptophan-rich protein, putative
- PF3D7_0830600: Plasmodium exported protein (PHISTc), unknown function
- PF3D7_0830700: Plasmodium exported protein (hyp9), unknown function
- PF3D7_0830800: surface-associated interspersed protein 8.2 (SURFIN 8.2)
- PF3D7_0830900: Plasmodium exported protein, unknown function
- PF3D7_0831000: Plasmodium exported protein (PHISTb), unknown function gametocyte exported protein 9
- PF3D7_0831100: surface-associated interspersed protein 8.1 (SURFIN 8.1)
- PF3D7_0831400: Plasmodium exported protein, unknown function
- PF3D7_0831500: Plasmodium exported protein (PHIST), unknown function
- PF3D7_0831600: cytoadherence linked asexual protein 8
- PF3D7_0831800: histidine-rich protein II
- PF3D7_0832000: PIR protein stevor
- PF3D7_0832200: Plasmodium exported protein (PHISTa-like), unknown function
- PF3D7_0832300: Plasmodium exported protein (PHISTa-like), unknown function
- PF3D7_0832400: PIR protein stevor
- PF3D7_0832500: PIR protein rifin
- PF3D7_0832600: stevor PIR protein
- PF3D7_0832700: Plasmodium exported protein (PHISTa-like), unknown function, pseudogene
- PF3D7_0832900: stevor PIR protein
- PF3D7_0833000: PIR protein rifin
- PF3D7_0833100: rifin PIR protein
- PF3D7_0833200: rifin PIR protein
- PF3D7_0833400: rifin PIR protein
- PF3D7_0833500: erythrocyte membrane protein 1, PfEMP1
- PF3D7_0900100: erythrocyte membrane protein 1, PfEMP1
- PF3D7_0900200: rifin PIR protein
- PF3D7_0900300: PIR protein rifin
- PF3D7_0900400: rifin PIR protein
- PF3D7_0900500: rifin
- PF3D7_0900600: rifin
- PF3D7_0900700: rifin
- PF3D7_0900900: stevor PIR protein
- PF3D7_0901000: rifin
- PF3D7_0901100: rifin
- PF3D7_0901200: Plasmodium exported protein, unknown function, fragment
- PF3D7_0901300: rifin PIR protein
- PF3D7_0901400: rifin
- PF3D7_0901500: rifin
- PF3D7_0901600: PIR protein stevor
- PF3D7_0901700: Plasmodium exported protein (hyp5), unknown function
- PF3D7_0901900: probable protein, unknown function
- PF3D7_0902900
- PF3D7_0903000: conserved protein, unknown function
- PF3D7_0903300: conserved Plasmodium membrane protein, unknown function
- PF3D7_0903500: nucleoporin nup138, putative , Nup138
- PF3D7_0903600: conserved Plasmodium protein, unknown function
- PF3D7_0904200: PH domain-containing protein, putative
- PF3D7_0904700: bacterial histone-like protein
- PF3D7_0905000: atp synthase-associated protein, putative. atptg4
- PF3D7_0905500
- PF3D7_0905800: conserved Plasmodium protein, unknown function
- PF3D7_0906200
- PF3D7_0906300: Maf-like protein, putative
- PF3D7_0906600: zinc finger protein, putative
- PF3D7_0906700: leucine-rich repeat protein
- PF3D7_0906890
- PF3D7_0907000: conserved Plasmodium protein, unknown function
- PF3D7_0907300: prefoldin-like protein, putative
- PF3D7_0907500: conserved Plasmodium protein, unknown function
- PF3D7_0908000: plasma membrane protein 1, putative
- PF3D7_0908100: apicoplast integral membrane protein, putative
- PF3D7_0908200
- PF3D7_0908300
- PF3D7_0908400
- PF3D7_0908500
- PF3D7_0908900: conserved Plasmodium protein, unknown function
- PF3D7_0909000
- PF3D7_0909100: conserved Plasmodium membrane protein, unknown function
- PF3D7_0909600: conserved Plasmodium protein, unknown function
- PF3D7_0910200
- PF3D7_0910300: ACG1
- PF3D7_0911100: start domain-containing protein, putative
- PF3D7_0911200: conserved Plasmodium protein, unknown function
- PF3D7_0911400
- PF3D7_0911500: conserved Plasmodium protein, unknown function
- PF3D7_0911600
- PF3D7_0911800: conserved Plasmodium protein, unknown function
- PF3D7_0911900: inhibitor of cysteine proteases falstatin
- PF3D7_0912200: conserved Plasmodium membrane protein, unknown function
- PF3D7_0912400: alkaline phosphatase, putative
- PF3D7_0912600
- PF3D7_0912700: conserved Plasmodium protein, unknown function
- PF3D7_0913000
- PF3D7_0913100: heptatricopeptide repeat-containing protein, putative
- PF3D7_0913500: apicoplast-minus ipp-rescued 4
- PF3D7_0913600: conserved Plasmodium protein, unknown function
- PF3D7_0913700: conserved protein, unknown function
- PF3D7_0913800: conserved Plasmodium protein, unknown function
- PF3D7_0914100: conserved Plasmodium protein, unknown function
- PF3D7_0914400: kelch13 interaction candidate kic3
- PF3D7_0914500: conserved Plasmodium protein, unknown function
- PF3D7_0914700: apicomplexan amino acid transporter apiat2, putative
- PF3D7_0914800: GINS complex subunit Psf3, putative
- PF3D7_0914900: BSD-domain protein, putative
- PF3D7_0915200: ribonuclease H2 subunit C, putative
- PF3D7_0915300: heptatricopeptide repeat-containing protein, putative
- PF3D7_0915500
- PF3D7_0915600
- PF3D7_0915700: COX30
- PF3D7_0916200: mitochondrial ribonuclease p catalytic subunit, putative
- PF3D7_0916300
- PF3D7_0916400: conserved Plasmodium protein, unknown function
- PF3D7_0916800: conserved Plasmodium protein, unknown function
- PF3D7_0916900: zinc finger protein, putative
- PF3D7_0917000: condensin complex subunit 3, putative? cnd3
- PF3D7_0917300: conserved protein, unknown function
- PF3D7_0917400
- PF3D7_0917500
- PF3D7_0917800
- PF3D7_0918700: conserved Plasmodium protein, unknown function
- PF3D7_0920200: CS domain protein, putative
- PF3D7_0920300
- PF3D7_0920400: conserved Plasmodium protein, unknown function
- PF3D7_0920600: conserved Plasmodium protein, unknown function
- PF3D7_0920700: cral/trio domain-containing protein, putative
- PF3D7_0921100
- PF3D7_0921200: conserved Plasmodium membrane protein, unknown function
- PF3D7_0921400: NifU-like scaffold protein
- PF3D7_0921500
- PF3D7_0921600: tetratricopeptide repeat protein, putative
- PF3D7_0921700
- PF3D7_0921900: conserved Plasmodium protein, unknown function
- PF3D7_0922300
- PF3D7_0923300: perforin-like protein 3
- PF3D7_0923400: conserved Plasmodium protein, unknown function
- PF3D7_0923500: cyclin-dependent kinases regulatory subunit, putative
- PF3D7_0924000: patatin-like phospholipase, putative
- PF3D7_0924200: heptatricopeptide repeat-containing protein, putative
- PF3D7_0924400: conserved Plasmodium protein, unknown function
- PF3D7_0924600
- PF3D7_0924800: telomeric repeat binding factor 1, putative
- PF3D7_0925000
- PF3D7_0925100
- PF3D7_0925900: lipocalin, lcn
- PF3D7_0926400: monocarboxylate transporter, putative
- PF3D7_0926500: tetratricopeptide repeat protein, putative
- PF3D7_0926600: conserved Plasmodium membrane protein, unknown function
- PF3D7_0926800: conserved Plasmodium protein, unknown function
- PF3D7_0927100: conserved Plasmodium protein, unknown function
- PF3D7_0927300: fumarate hydratase
- PF3D7_0927400: conserved Plasmodium protein, unknown function
- PF3D7_0927600: RNA-binding protein, putative
- PF3D7_0927800: COX5B cytochrome c oxidase subunit 5B, putative
- PF3D7_0928000: COX6b cytochrome c oxidase subunit 6B, putative
- PF3D7_0928100: conserved Plasmodium protein, unknown function
- PF3D7_0928200: conserved Plasmodium protein, unknown function
- PF3D7_0928300
- PF3D7_0928400: conserved Plasmodium membrane protein, unknown function
- PF3D7_0928500: conserved Plasmodium protein, unknown function
- PF3D7_0928600: conserved Plasmodium protein, unknown function
- PF3D7_0928700
- PF3D7_0929000: transcription initiation factor TFIID subunit 7, putative
- PF3D7_0929300: conserved Plasmodium protein, unknown function
- PF3D7_0929400: high molecular weight rhoptry protein 2
- PF3D7_0929600: G2 protein, putative
- PF3D7_0929700
- PF3D7_0929800: conserved Plasmodium protein, unknown function
- PF3D7_0929900: conserved Plasmodium protein, unknown function
- PF3D7_0930100: heptatricopeptide repeat-containing protein, putative
- PF3D7_0930300: merozoite surface protein 1
- PF3D7_0930800: conserved Plasmodium membrane protein, unknown function
- PF3D7_0931200: selenoprotein
- PF3D7_0931300: conserved plasmodium protein, unknown function
- PF3D7_0931500: conserved Plasmodium protein, unknown function
- PF3D7_0932000: conserved Plasmodium protein, unknown function
- PF3D7_0932200: profilin
- PF3D7_0932700
- PF3D7_0932900
- PF3D7_0933100: conserved Plasmodium protein, unknown function
- PF3D7_0933300
- PF3D7_0933400
- PF3D7_0933700: conserved Plasmodium protein, unknown function
- PF3D7_0934300: ATP synthase-associated protein, ATP8
- PF3D7_0934400: AP2 domain transcription factor, putative
- PF3D7_0934600: conserved Plasmodium protein, unknown function
- PF3D7_0934900
- PF3D7_0935400: gametocyte development protein 1
- PF3D7_0935500: gametocyte exported protein 22 Plasmodium exported protein, unknown function
- PF3D7_0935600: gametocytogenesis-implicated protein
- PF3D7_0935700: Plasmodium exported protein, unknown function
- PF3D7_0935800: cytoadherence linked asexual protein 9
- PF3D7_0935900: ring-exported protein 1
- PF3D7_0936200: Plasmodium exported protein (hyp11), unknown function
- PF3D7_0936300: ring-exported protein 3
- PF3D7_0936400: ring-exported protein 4
- PF3D7_0936600: Plasmodium exported protein (PHISTc), unknown function gametocyte exported protein 5
- PF3D7_0936700: lysophospholipase, putative
- PF3D7_0936800: Plasmodium exported protein (PHISTc), unknown function
- PF3D7_0937000: Plasmodium exported protein (PHISTb), unknown function; MEC domain-containing protein
- PF3D7_0937100: Plasmodium exported protein, unknown function
- PF3D7_0937200: lysophospholipase, putative
- PF3D7_0937400: rifin
- PF3D7_0937500: rifin PIR protein
- PF3D7_0937600: erythrocyte membrane protein 1, PfEMP1
- PF3D7_0937700: rifin PIR protein
- PF3D7_1000100: erythrocyte membrane protein 1, PfEMP1
- PF3D7_1000200: PIR protein rifin
- PF3D7_1000400: rifin PIR protein
- PF3D7_1000500: rifin PIR protein
- PF3D7_1000600: rifin PIR protein
- PF3D7_1001000: chondroitin sulfate a ligand; plasmodium exported protein (hyp12)
- PF3D7_1001100: acyl-CoA binding protein, isoform 1, ACBP1
- PF3D7_1001400: exported lipase 1
- PF3D7_1001500: early transcribed membrane protein 10., ETRAMP10.1
- PF3D7_1001600: exported lipase 2
- PF3D7_1001800: Plasmodium exported protein (PHISTc), unknown function
- PF3D7_1001900: Plasmodium exported protein (hyp16), unknown function
- PF3D7_1002200: tryptophan-rich antigen 3
- PF3D7_1002300: conserved Plasmodium protein, unknown function
- PF3D7_1002500: conserved Plasmodium protein, unknown function
- PF3D7_1002700: conserved Plasmodium protein, unknown function
- PF3D7_1002900: conserved Plasmodium protein, unknown function
- PF3D7_1003000: guanylate cyclase organizer ugo, putative
- PF3D7_1003100: respiratory chain complex 4 associated protein 3, c4ap4
- PF3D7_1003200: ribosome-binding factor A, putative
- PF3D7_1003400: conserved Plasmodium protein, unknown function
- PF3D7_1003600: inner membrane complex protein 1c, putative
- PF3D7_1003700: mkt1 domain-containing protein, putative
- PF3D7_1003900: dynein attachment factor-domain containing protein, putative
- PF3D7_1004100: conserved plasmodium protein, unknown function
- PF3D7_1004200: WD repeat-containing protein, putative
- PF3D7_1004500
- PF3D7_1004900
- PF3D7_1005200: conserved Plasmodium protein, unknown function
- PF3D7_1005300: conserved Plasmodium protein, unknown function
- PF3D7_1005400
- PF3D7_1005800: conserved Plasmodium membrane protein, unknown function
- PF3D7_1005900: conserved Plasmodium protein, unknown function
- PF3D7_1006000: IMP1-like protein, putative
- PF3D7_1006200: DNA/RNA-binding protein Alba 3
- PF3D7_1006300
- PF3D7_1006400: heptatricopeptide repeat-containing protein, putative
- PF3D7_1006500: conserved Plasmodium protein, unknown function
- PF3D7_1006700: conserved Plasmodium protein, unknown function
- PF3D7_1007400
- PF3D7_1007500: conserved Plasmodium protein, unknown function
- PF3D7_1007600: conserved Plasmodium protein, unknown function
- PF3D7_1007800
- PF3D7_1008600: zinc finger (ccch type) protein, putative
- PF3D7_1009100: conserved Plasmodium membrane protein, unknown function
- PF3D7_1009300: AMP-binding protein, putative
- PF3D7_1009500: metalloprotease
- PF3D7_1009800: conserved Plasmodium membrane protein, unknown function
- PF3D7_1009900: heptatricopeptide repeat-containing protein, putative
- PF3D7_1010000: ribosomal protein L43, mitochondrial, putative
- PF3D7_1010100: pi31 domain-containing protein, putative
- PF3D7_1010300: succinate dehydrogenase subunit 4, putative
- PF3D7_1010900: conserved Plasmodium protein, unknown function
- PF3D7_1011100
- PF3D7_1011500: conserved Plasmodium membrane protein, unknown function
- PF3D7_1011900: heme oxygenase
- PF3D7_1012100: conserved Plasmodium protein, unknown function
- PF3D7_1012200: rhoptry associated adhesin
- PF3D7_1012800
- PF3D7_1013200: conserved Plasmodium protein, unknown function
- PF3D7_1013400
- PF3D7_1013700: thioredoxin-like protein, putative
- PF3D7_1013800: conserved Plasmodium protein, unknown function
- PF3D7_1014200: male gamete fusion factor HAP2, putative
- PF3D7_1014500
- PF3D7_1014800: ef hand domain-containing protein, putative
- PF3D7_1014900: kelch13 interaction candidate kic8
- PF3D7_1015400: rmi1 domain-containing protein, putative
- PF3D7_1015700: tubulin binding cofactor c, putative
- PF3D7_1016000
- PF3D7_1016300: glycophorin binding protein
- PF3D7_1016400: serine/threonine protein kinase, FIKK family
- PF3D7_1016500: Plasmodium exported protein (PHISTc), unknown function
- PF3D7_1016600: Plasmodium exported protein (PHISTc), unknown function
- PF3D7_1016700: Plasmodium exported protein (PHISTc), unknown function
- PF3D7_1016900: early transcribed membrane protein 10.3, UIS4
- PF3D7_1017100: rhoptry neck protein 12
- PF3D7_1017500: myosin essential light chain ELC
- PF3D7_1017600: conserved Plasmodium protein, unknown function
- PF3D7_1017700: conserved Plasmodium protein, unknown function
- PF3D7_1017800: conserved Plasmodium protein, unknown function
- PF3D7_1018100
- PF3D7_1018300: peptidase, putative
- PF3D7_1018400: conserved Plasmodium protein, unknown function
- PF3D7_1018700
- PF3D7_1018900
- PF3D7_1019100: conserved Plasmodium protein, unknown function
- PF3D7_1019200: conserved Plasmodium protein, unknown function
- PF3D7_1019600: conserved Plasmodium protein, unknown function
- PF3D7_1020500: ribosomal silencing factor rsfs, putative
- PF3D7_1020600: conserved Plasmodium membrane protein, unknown function
- PF3D7_1021000: conserved Plasmodium protein, unknown function
- PF3D7_1021100
- PF3D7_1021200
- PF3D7_1021300: apicoplast integral membrane protein, putative
- PF3D7_1021800: schizont egress antigen-1
- PF3D7_1022700: phospholipid scramblase, plscr
- PF3D7_1022800: 4-hydroxy-3-methylbut-2-en-1-yl diphosphate synthase (ferredoxin), putative
- PF3D7_1023000: conserved Plasmodium membrane protein, unknown function
- PF3D7_1023200: orotidine 5'-phosphate decarboxylase
- PF3D7_1023300
- PF3D7_1023500: conserved Plasmodium protein, unknown function
- PF3D7_1023600
- PF3D7_1023700: conserved Plasmodium protein, unknown function
- PF3D7_1023800
- PF3D7_1024100: conserved Plasmodium protein, unknown function
- PF3D7_1024400
- PF3D7_1024500
- PF3D7_1024600: RAP protein, putative
- PF3D7_1024700
- PF3D7_1024800: exported protein 3
- PF3D7_1024900: conserved Plasmodium protein, unknown function
- PF3D7_1025200: ATP synthase mitochondrial F1 complex assembly factor 2, putative
- PF3D7_1025400: conserved Plasmodium membrane protein, unknown function
